AMP biosynthesis via de novo pathway in Yersinia pseudotuberculosis serotype IB (strain PB1/+)

Class: Purine metabolism

Sub-pathway: AMP from IMP
Step 1 of 2: Adenylosuccinate synthetase, gene purA (YPTS_0459), UniProt B2K2K4, EC 6.3.4.4
  IMP + L-aspartate + GTP = N(6)-(1,2-dicarboxyethyl)-AMP + GDP + phosphate + 2 H(+) [RHEA:15753]
  Cofactors: Mg(2+)
  Location: Cytoplasm
  Evidence for the pathway: by sequence model
